# hsa-miR-6884-3p

Organism: Homo sapiens
Source: miRTarBase
Content: experimentally tested microRNA to target interactions; genes are those of the organism named

Weak evidence from HITS-CLIP, PMID 19536157 (12):
- ARMCX6 (armadillo repeat containing X-linked 6)
- ATP2A2 (ATPase sarcoplasmic/endoplasmic reticulum Ca2+ transporting 2)
- BEST3 (bestrophin 3)
- HEBP2 (heme binding protein 2)
- IDH3B (isocitrate dehydrogenase (NAD(+)) 3 non-catalytic subunit beta)
- KCNMB3 (potassium calcium-activated channel subfamily M regulatory beta subunit 3)
- LCOR (ligand dependent nuclear receptor corepressor)
- PARVB (parvin beta)
- SOX9 (SRY-box transcription factor 9)
- TNFAIP8 (TNF alpha induced protein 8)
- TNFRSF1B (TNF receptor superfamily member 1B)
- TRIM67 (tripartite motif containing 67)

Weak evidence from HITS-CLIP, PMID 23313552 (4):
CCND1, DCAF7, NAIF1, RDH10

Weak evidence from HITS-CLIP, PMID 23824327 (18):
CLEC17A ABHD10 NANOS1 TMEM59 NR2C2 CSRP1 RAD54L2 ZNF764 LRCH1 MYO5A IFT38 EMC10 EHD2 CD55 NEDD1 IGF1R TOGARAM2 NINJ1

Weak evidence from HITS-CLIP, PMID 24906430 (1):
- FIG4 (FIG4 phosphoinositide 5-phosphatase)

Weak evidence from HITS-CLIP, PMID 28735896 (1):
SEC14L6

Weak evidence from PAR-CLIP, PMID 20371350 (7):
- CAPZA2 (capping actin protein of muscle Z-line subunit alpha 2)
- DNAJC8 (DnaJ heat shock protein family (Hsp40) member C8)
- HIPK3 (homeodomain interacting protein kinase 3)
- MTMR3 (myotubularin related protein 3)
- RAB22A (RAB22A, member RAS oncogene family)
- RSRC2 (arginine and serine rich coiled-coil 2)
- TRAPPC4 (trafficking protein particle complex subunit 4)

Weak evidence from PAR-CLIP, PMID 21572407 (6):
- FRS2 (fibroblast growth factor receptor substrate 2)
- HNRNPA0 (heterogeneous nuclear ribonucleoprotein A0)
- PHLPP2 (PH domain and leucine rich repeat protein phosphatase 2)
- RGR (retinal G protein coupled receptor)
- MIGA1 (mitoguardin 1)
- ZIC2 (Zic family zinc finger 2)

Weak evidence from PAR-CLIP, PMID 22012620 (3):
KANK4 NR2E1 ZNF567

Weak evidence from PAR-CLIP, PMID 23446348 (8):
- MEAK7 (MTOR associated protein MEAK7)
- MMAB (metabolism of cobalamin associated B)
- PER1 (period circadian regulator 1)
- SCD (stearoyl-CoA desaturase)
- SOX4 (SRY-box transcription factor 4)
- TAOK1 (TAO kinase 1)
- UBB (ubiquitin B)
- XRCC6 (X-ray repair cross complementing 6)

Weak evidence from PAR-CLIP, PMID 23592263 (8):
LAMC1, ARL5B, GARIN3, RAET1L, CCNT2, ZNF784, ULBP2, ANKRD50

Weak evidence from PAR-CLIP, PMID 23708386 (1):
METTL24

Weak evidence from PAR-CLIP, PMID 26701625 (2):
ICOSLG VPS52

Weak evidence from PAR-CLIP, PMID 27292025 (2):
- KDELR1 (KDEL endoplasmic reticulum protein retention receptor 1)
- RTCB (RNA 2',3'-cyclic phosphate and 5'-OH ligase)
